Equilin
Rattus norvegicus, Comparative Toxicogenomics Database, MeSH D004857

Equilin results in increased activity of protein:
- Esr1 (PMID 11750080)
